gondoate biosynthesis (anaerobic)

4 reactions in ModelSEED biochemistry, ordered through shared intermediates.

1. unnamed reaction (rxn41941): 2 H+ + 3R-11Z-3-hydroxy-icos-11-enoyl-ACPs <=> H2O + 2E-11Z-icosa-2-11-dienoyl-ACPs
2. unnamed reaction (rxn42807): Malonyl-acyl-carrierprotein- + Oleoyl-ACPs <=> CO2 + ACP + 11Z-3-oxo-icos-11-enoyl-ACPs
3. unnamed reaction (rxn43706): NAD + H+ + 11Z-icos-11-enoyl-ACPs <=> NADH + 2E-11Z-icosa-2-11-dienoyl-ACPs
4. unnamed reaction (rxn45206): NADP + 3R-11Z-3-hydroxy-icos-11-enoyl-ACPs <=> NADPH + 11Z-3-oxo-icos-11-enoyl-ACPs

Classes: Unsaturated Fatty Acid Biosynthesis; Fatty Acid Biosynthesis; Fatty Acid and Lipid Biosynthesis